SCNN1B (Homo sapiens): relations recorded in HumanCyc
These relations were computed from reaction records, so a cited paper may support only one of the underlying steps.

SCNN1B catalyses a step that follows the step catalysed by ATP1A1 [PMID 1309946, 1325650, 2430951, 2477373, 2559024, 2838329 and 51 more]; ATP1A2 [PMID 1309946, 1325650, 2430951, 2477373, 2559024, 2838329 and 51 more]; ATP1A3 [PMID 1309946, 1325650, 2430951, 2477373, 2559024, 2838329 and 51 more]; ATP1A4 [PMID 1309946, 1325650, 2430951, 2477373, 2559024, 2838329 and 51 more]; ATP1B1 [PMID 1309946, 1325650, 2430951, 2477373, 2559024, 2838329 and 51 more]; ATP1B2 [PMID 1309946, 1325650, 2430951, 2477373, 2559024, 2838329 and 51 more]; ATP1B3 [PMID 1309946, 1325650, 2430951, 2477373, 2559024, 2838329 and 51 more]; FXYD2 [PMID 1309946, 1325650, 2430951, 2477373, 2559024, 2838329 and 51 more]; NKAIN1; NKAIN2; NKAIN3; NKAIN4; SLC24A2; SLC24A3; SLC24A4; SLC24A5; SLC8A1; SLC8A2.
SCNN1B catalyses a step that precedes the step catalysed by ATP1A1 [PMID 1309946, 1325650, 2430951, 2477373, 2559024, 2838329 and 51 more]; ATP1A2 [PMID 1309946, 1325650, 2430951, 2477373, 2559024, 2838329 and 51 more]; ATP1A3 [PMID 1309946, 1325650, 2430951, 2477373, 2559024, 2838329 and 51 more]; ATP1A4 [PMID 1309946, 1325650, 2430951, 2477373, 2559024, 2838329 and 51 more]; ATP1B1 [PMID 1309946, 1325650, 2430951, 2477373, 2559024, 2838329 and 51 more]; ATP1B2 [PMID 1309946, 1325650, 2430951, 2477373, 2559024, 2838329 and 51 more]; ATP1B3 [PMID 1309946, 1325650, 2430951, 2477373, 2559024, 2838329 and 51 more]; FXYD2 [PMID 1309946, 1325650, 2430951, 2477373, 2559024, 2838329 and 51 more]; NKAIN1; NKAIN2; NKAIN3; NKAIN4; SLC24A2; SLC24A3; SLC24A4; SLC24A5 [PMID 1309946, 1325650, 7720699, 8626462, 8987816, 9037075 and 41 more]; SLC8A1; SLC8A2.
SCNN1B controls transport of the chemical sodium(1+) [PMID 1309946, 1325650, 7720699, 8626462, 8987816, 9037075 and 38 more].
SCNN1B is in a complex with SCNN1A [PMID 7499195, 12136275, 14681455, 15821171, 16423824, 21775436 and 1 more]; SCNN1D [PMID 12136275, 14681455, 15821171, 16423824, 21775436, 24043776]; SCNN1G [PMID 7499195, 12136275, 14681455, 15821171, 16423824, 21775436 and 1 more].